TRPM8 (Homo sapiens): relations recorded in PhosphoSitePlus

TRPM8 has its phosphorylation controlled by PRKACA [PMID 20110357]; PRKCB [PMID 32290846].